Organism: Homo sapiens
Source: PhosphoSitePlus regulatory sites

Modified sites with a known effect (4):
- T537 phosphorylation: KPLKKKPtPVLLPQS | function: molecular association, regulation; intracellular localization | process: carcinogenesis, induced; transcription, induced | protein binding: ACLY (induced) | note: binding to ACLY inhibits its ubiquitination and its interaction with KLHL25 | PMID 37122003
- S574 phosphorylation: EEVSDKGsDSEEEET | function: molecular association, regulation | protein binding: SEC62 (induced) | PMID 23287549
- S576 phosphorylation: VSDKGSDsEEEETNR | function: molecular association, regulation | protein binding: SEC62 (induced) | PMID 23287549
- S748 phosphorylation: DSEGFEDsFEEEEEE | function: molecular association, regulation | protein binding: SEC62 (induced) | PMID 23287549

Protein: SEC63 (SEC63 protein translocation regulator)
Protein type: Endoplasmic reticulum; Membrane protein, integral; Membrane protein, multi-pass
UniProt: Q9UGP8
